MNXR159104: Lecithin-Cholesterol Acyltransferase, Formation of 1-Stearoylglycerophosphoinositol

Reaction: Cholesterol ester (from FULLR2) + 1-octadecanoyl-sn-glycero-3-phospho-(1D-myo-inositol) = Phosphatidylinositol (homo sapiens) + cholesterol
Not balanced or not checked.

The same reaction in each source database:
- BiGG LCAT17e (Lecithin-Cholesterol Acyltransferase, Formation of 1-Stearoylglycerophosphoinositol): Cholesterol ester (from FULLR2) + 1-Stearoylglycerophosphoinositol = Chsterol c + Phosphatidylinositol (homo sapiens)
